PIPs transport between late endosome and Golgi membranes (SBML model, repository Pikarz/reactome-sim)

Publication: PMID 16954148
Annotated as: Reactome R-HSA-1660508, GO:0045332

The phosphoinositide phosphatidylinositol 3,5-bisphosphate (PI(3,5)P2) is exported from the late endosome membrane to the Golgi membrane (Rutherford et al. 2006).

Compartments: late endosome membrane GO:0031902; Golgi membrane GO:0000139

Species
- PI(3,5)P2 [late endosome membrane] [late endosome membrane]: symbol species_1806289; Reactome R-ALL-1806289. Derived from a Reactome SimpleEntity. This is a small compound
- PI(3,5)P2 [Golgi membrane] [Golgi membrane]: symbol species_1806290; Reactome R-ALL-1806290. Derived from a Reactome SimpleEntity. This is a small compound

Reactions
1. PI(3,5)P2 transports from the late endosome membrane to the Golgi membrane: PI(3,5)P2 [late endosome membrane] [late endosome membrane] => PI(3,5)P2 [Golgi membrane] [Golgi membrane]
   Reactome R-HSA-1676161, GO:0034499, PMID 16954148
   Phosphatidylinositol 3,5-bisphosphate (PI(3,5)P2) translocates from the late endosome membrane to the Golgi membrane (Rutherford et al. 2006).